CycE-Cdk2 (Cyclin E - CDK2)
Signalling relations curated in SPIKE. Organism: Homo sapiens.
Master regulator of G1/S phase of the cell cycle

Complex with members: CCNE1, CDK2
Upstream: WEE1 activates (+) CycE-Cdk2, acting on CCNE1. CDTYPE:STATE_TRANSITIONGenerated from Curie catalysis re329_c_s411 and reaction (re329) [Calzone 2008, PMID 18319725]
Upstream: RBL1 inhibits (-) CycE-Cdk2 by transcription regulation, acting on CCNE1. Generated from Curie catalysis cre313 and reaction () [Calzone 2008, PMID 18319725]
Upstream: RBL2 inhibits (-) CycE-Cdk2 by transcription regulation, acting on CCNE1. Generated from Curie catalysis cre311 and reaction () [Calzone 2008, PMID 18319725]
Upstream: GSK3B activates (+) CycE-Cdk2, acting on CCNE1. Cyclin E phosphorylation by CDK2 at Thr-380.PMID: 8861947Autophosphorylation of the complex cyclinE/CDK2 at Thr-380 and Thr-62. Phosphorylation at Thr-380 also by GSK-3B.Two other sites of regulation: Ser-372 et Ser-384PMID: 16131838 Generated from Curie catalysis re248_c_s419 and reaction (re248) [Calzone 2008, PMID 18319725] [Minella 2005, PMID 16131838] [Won 1996, PMID 8861947]
Upstream: CAK activates (+) CycE-Cdk2, acting on CCNE1. CDK activity stimulated by its CAK-complex phosphorylation.PMID: 12459251 PMID: 12814430 (ref REACTOME) PMID: 7629134 Generated from Curie catalysis re147_c_s749 and reaction (re147) [Calzone 2008, PMID 18319725] [Aprelikova 1995, PMID 7629134] [Vermeulen 2003, PMID 12814430]
Upstream: CDKN1A inhibits (-) CycE-Cdk2 by physical interaction, acting on CDK2 [Stewart 1999, PMID 9858545]
Downstream: CycE-Cdk2 regulates (effect not stated) BARD1 by phosphorylation [Hayami 2005, PMID 15665273]
Downstream: CycE-Cdk2 activates (+) CDKN1B. Phosphorylation of p27 by cyclin E/CDK2 at Thr-187 results in targeting p27 for its degradation by proteolysisPMID: 10385618 Generated from Curie catalysis re169_c_s723 and reaction (re169) [Calzone 2008, PMID 18319725]
Downstream: CycE-Cdk2 activates (+) p130*/E2F4/DP2*/_br_Sin3B/HDAC1/SUV39H1, acting on SUV39H1. PMID: 12006580 Generated from Curie catalysis re289_c_s723 and reaction () [Calzone 2008, PMID 18319725]
Interacts with: Cell cycle progress [PMID 18441595]